MNXR183114: reaction in the MetaNetX namespace

Reaction: (LAra)1(*)2 + H2O = L-xylose
Not balanced or not checked.
Compounds:
- (LAra)1(*)2 (MNXM174095; seedM:cpd21690)
- H2O (WATER; mnx:WATER), H2O, charge 0, SMILES [H]O[H]
- L-xylose (MNXM734858; chebi:17979), C5H10O5, charge 0, SMILES O=C[C@@H](O)[C@H](O)[C@@H](O)CO

The same reaction in each source database:
- ModelSEED rxn39650: H2O + (LAra)1(*)2 = C11476
